Pathway: phosphatidylcholine biosynthesis
Organism: Caenorhabditis elegans

Class: Phospholipid metabolism

Sub-pathway: phosphocholine from choline
Step 1 of 1: Choline kinase A2, gene cka-2, UniProt Q22942, EC 2.7.1.32, 2.7.1.82
  choline + ATP = phosphocholine + ADP + H(+) [RHEA:12837] PMID:12758145, PMID:14960577
  ethanolamine + ATP = phosphoethanolamine + ADP + H(+) [RHEA:13069] PMID:12758145
  Cofactors: Mg(2+)
  Regulation: Inhibited by Ca(2+). Mild inhibition by high levels of Mg(2+)(>10 mM) (PubMed:14960577).
  Function: Catalyzes the first step in phosphatidylcholine biosynthesis. May contribute to phosphatidylethanolamine biosynthesis. Phosphorylates choline and ethanolamine but the activity is much higher with choline.
  Evidence for the pathway: experimental (PMID:12758145)
Step 1 of 1: Choline kinase B2, gene ckb-2, UniProt P46559, EC 2.7.1.32
  choline + ATP = phosphocholine + ADP + H(+) [RHEA:12837] PMID:12758145
  Cofactors: Mg(2+)
  Evidence for the pathway: experimental (PMID:12758145)

Sub-pathway: phosphocholine from phosphoethanolamine
Member: Phosphoethanolamine N-methyltransferase 1, gene pmt-1, UniProt Q23552, EC 2.1.1.103
  phosphoethanolamine + S-adenosyl-L-methionine => N-methylethanolamine phosphate + S-adenosyl-L-homocysteine + H(+) [RHEA:20365] PMID:17313371
  Regulation: Feedback inhibition by phosphatidylcholine.
  Evidence for the pathway: experimental (PMID:17313371)
Member: Phosphoethanolamine N-methyltransferase 2, gene pmt-2, UniProt Q22993, EC 2.1.1.103
  N-methylethanolamine phosphate + S-adenosyl-L-methionine => N,N-dimethylethanolamine phosphate + S-adenosyl-L-homocysteine + H(+) [RHEA:25321] PMID:16681378
  N,N-dimethylethanolamine phosphate + S-adenosyl-L-methionine => phosphocholine + S-adenosyl-L-homocysteine + H(+) [RHEA:25325] PMID:16681378
  Regulation: Feedback inhibition by phosphatidylcholine and also by S-adenosylhomocysteine.
  Evidence for the pathway: experimental (PMID:16681378)

Sub-pathway: phosphatidylcholine from phosphocholine
Step 1 of 2: Putative choline-phosphate cytidylyltransferase, gene pcyt-1, UniProt P49583, EC 2.7.7.15
  phosphocholine + CTP + H(+) = CDP-choline + diphosphate [RHEA:18997]
